Rorc: innate immunity interactions
Curated in InnateDB. Organism: Mus musculus.

Stat3 physically associates with Rorc gene (physical association; Rorc DNA). chromatin immunoprecipitation array, T-helper 17 cell, spleen, PMID 20493732